Azetukalner (USAN/INN)
KEGG drug D12890
Also called: Encukalner

Properties
- Formula: C23H29FN2O
- Exact mass: 368.2264
- Mol weight: 368.49

Efficacy
- Antidepressant, Potassium channel modulator

Targets
- KCNQ2
- KCNQ3

Pathways of the targets
- Cholinergic synapse (hsa04725)

Classification
- Target-based classification of drugs > Ion channels > Voltage-gated ion channels > Potassium channels > KCNQ2
- Target-based classification of drugs > Ion channels > Voltage-gated ion channels > Potassium channels > KCNQ3

Comment
- For the treatment of partial-onset seizures, primary generalized tonic-clonic seizures and major depressive disorder

Cross-references
- CAS: 1009344-33-5
- PubChem: 497621303
